Caption: Expression patterns of genes related to the flavonoid biosynthesis pathway in young and mature leaves and stems. ML: mature leaves, TL: young leaves, MS, mature stems, JS, young stems, PAL: phenylalanine ammonia-lyase, 4CL: 4-coumarate-CoA ligase, C4H: cinnamate 4-Hydroxylase, CHS: chalcone synthase, CHI: chalcone isomerase, HCT: shikimate O-hydroxycinnamoyltransferase, CCoAMT: caffeoyl-CoA O-methyltransferase, F3H: naringenin 3-dioxygenase, F3’H: flavonoid 3’-hydroxylase, CYP71A1: cytochrome P450 71A1, FLS: flavonol synthase, ANR: anthocyanidin reductase
Paper: Chromosome-level genome assembly provides insights into flavonoid biosynthesis in stems and leaves and fatty acid biosynthesis in kernels of Erythropalum scandens. Tianwei Yang, et al. BMC Plant Biol. 2025;25(NA). PMC12312584, F6
Pathway figure: Expression patterns of genes related to the flavonoid biosynthesis pathway in young and mature leaves and stems
